# CASP1
Organism: Homo sapiens
Modification: cleavage
Protein name: Caspase-1

Substrates and sites (the sources may list a subunit or partner of the modifying enzyme):
BID: Asp75 [HPRD; PMID 11085743, 9727491]
GSDMD: Asp275 [SIGNOR; PMID 26375003]
IL18: Asp36 [SIGNOR; PMID 9334240]
IL1B: Asp27 [HPRD, SIGNOR; PMID 1919001, 7797510]; Asp116 [SIGNOR; PMID 1919001]
LMNA: Asp230 [HPRD; PMID 11953316, 8978814]
NEDD4: Asp179 [HPRD; PMID 9593687]; Asp526 [HPRD; PMID 9593687]
PARP1: Asp214 [HPRD; PMID 7642516]
PSEN1: Asp345 [HPRD, SIGNOR; PMID 10069390]
PSEN2: Asp326 [SIGNOR; PMID 10069390]; Asp328 [HPRD; PMID 10069390, 9219695, 9990034]; Asp329 [HPRD, SIGNOR; PMID 10069390, 9219695, 9990034]
RNF31: Asp348 [SIGNOR; PMID 32122970]; Asp387 [SIGNOR; PMID 32122970]